# Baldspot, CG3971 gene product from transcript CG3971-RA (Drosophila melanogaster)

Lipid-related gene in the LIPID MAPS Proteome Database (LMP008905). Gene ID 39860. UniProt Q9VV87.

Synonyms: blp; CG 3971; CG3971; Dmel\CG3971; l(3)01895; l(3)02281; l(3)04106; l(3)neo21; l(3)neo22; NEST:bs18f10; NEST:bs18g10; noa
Map Location: 73B4-73B
Catalytic Activity: A very-long-chain acyl-CoA + malonyl-CoA = CoA + a very-long-chain 3-oxoacyl-CoA + CO(2).
Similarity: Belongs to the ELO family.
GO function: fatty acid elongase activity (ISS)
GO process: fatty acid elongation (ISS); spermatogenesis (IMP)
GO component: integral component of endoplasmic reticulum membrane (ISM)
Domains: ELO family